bisindolylmaleimide I
Mus musculus, Comparative Toxicogenomics Database, MeSH C070515

Bisindolylmaleimide I results in increased expression of mRNA:
- Hsp90aa1, Hspa1b (PMID 12927369)

Bisindolylmaleimide I results in increased expression of protein:
- Esr1 (PMID 12927369)

Bisindolylmaleimide I results in decreased expression of mRNA:
- Mt1 (PMID 11551972)

Interactions in context:
- bisindolylmaleimide I inhibits the reaction [benzyloxycarbonylleucyl-leucyl-leucine aldehyde results in increased expression of ARNT mRNA] (PMID 14529614)
- bisindolylmaleimide I inhibits the reaction [bisphenol A results in increased expression of C3 protein] (PMID 38701888)
- bisindolylmaleimide I inhibits the reaction [bisphenol A results in increased expression of C4B protein] (PMID 38701888)
- bisindolylmaleimide I inhibits the reaction [cypermethrin results in increased expression of CGA mRNA] (PMID 29149324)
- bisindolylmaleimide I inhibits the reaction [Bucladesine promotes the reaction [CREB1 protein modified form binds to STAR promoter]] (PMID 19282384)
- bisindolylmaleimide I inhibits the reaction [Tetradecanoylphorbol Acetate promotes the reaction [CREB1 protein modified form binds to STAR promoter]] (PMID 19282384)
- bisindolylmaleimide I inhibits the reaction [cypermethrin results in increased expression of EGR1 protein] (PMID 29149324)
- bisindolylmaleimide I inhibits the reaction [[ENPP2 protein co-treated with Capsaicin] results in increased abundance of lysophosphatidic acid] (PMID 19014389)
- [Estradiol co-treated with bisindolylmaleimide I] results in increased expression of ESR1 mRNA (PMID 12927369)
- bisindolylmaleimide I inhibits the reaction [FGF2 protein results in increased expression of RUNX2 mRNA] (PMID 12403780)
- bisindolylmaleimide I inhibits the reaction [cypermethrin results in increased expression of FOS protein] (PMID 29149324)
- bisindolylmaleimide I inhibits the reaction [cypermethrin results in increased expression of FSHB mRNA] (PMID 29149324)
- bisindolylmaleimide I inhibits the reaction [hydroquinone results in increased expression of HMOX1 mRNA] (PMID 23290930)
- bisindolylmaleimide I inhibits the reaction [puerarin results in increased expression of HMOX1 protein] (PMID 20060010)
- bisindolylmaleimide I inhibits the reaction [bisphenol A results in increased expression of HSP90AA1 mRNA] (PMID 12927369)
- bisindolylmaleimide I inhibits the reaction [Estradiol results in increased expression of HSPA1B mRNA] (PMID 12927369)
- bisindolylmaleimide I promotes the reaction [bisphenol A results in increased expression of HSPA1B mRNA] (PMID 12927369)
- bisindolylmaleimide I inhibits the reaction [[Fluoxetine results in increased activity of HTR2B protein] which results in increased phosphorylation of MAPK1 protein] (PMID 18758753)
- bisindolylmaleimide I inhibits the reaction [[Fluoxetine results in increased activity of HTR2B protein] which results in increased phosphorylation of MAPK3 protein] (PMID 18758753)
- bisindolylmaleimide I inhibits the reaction [Lipopolysaccharides results in increased secretion of IL12B protein] (PMID 16330529)
- bisindolylmaleimide I inhibits the reaction [di-n-butyltin results in increased expression of IL6 mRNA] (PMID 24631921)
- bisindolylmaleimide I inhibits the reaction [di-n-butyltin results in increased expression of IL6 protein] (PMID 24631921)
- bisindolylmaleimide I inhibits the reaction [cypermethrin results in increased expression of JUN protein] (PMID 29149324)
- bisindolylmaleimide I inhibits the reaction [cypermethrin results in increased expression of LHB mRNA] (PMID 29149324)
- bisindolylmaleimide I inhibits the reaction [cypermethrin results in increased phosphorylation of MAPK1 protein] (PMID 29149324)
- bisindolylmaleimide I inhibits the reaction [desnitroimidacloprid results in increased phosphorylation of MAPK1 protein] (PMID 12460746)
- bisindolylmaleimide I inhibits the reaction [HU 211 results in increased phosphorylation of MAPK1 protein] (PMID 18950629)
- bisindolylmaleimide I inhibits the reaction [Phenylephrine results in increased phosphorylation of MAPK1 protein] (PMID 17306214)
- bisindolylmaleimide I inhibits the reaction [Tetradecanoylphorbol Acetate results in increased phosphorylation of MAPK1 protein] (PMID 12083801, 14511371)
- bisindolylmaleimide I promotes the reaction [3-(2-hydroxy-4-(1,1-dimethylheptyl)phenyl)-4-(3-hydroxypropyl)cyclohexanol results in increased phosphorylation of MAPK1 protein] (PMID 18950629)
- bisindolylmaleimide I inhibits the reaction [cypermethrin results in increased phosphorylation of MAPK3 protein] (PMID 29149324)
- bisindolylmaleimide I inhibits the reaction [desnitroimidacloprid results in increased phosphorylation of MAPK3 protein] (PMID 12460746)
- bisindolylmaleimide I inhibits the reaction [HU 211 results in increased phosphorylation of MAPK3 protein] (PMID 18950629)
- bisindolylmaleimide I inhibits the reaction [Phenylephrine results in increased phosphorylation of MAPK3 protein] (PMID 17306214)
- bisindolylmaleimide I inhibits the reaction [Tetradecanoylphorbol Acetate results in increased phosphorylation of MAPK3 protein] (PMID 12083801, 14511371)
- bisindolylmaleimide I promotes the reaction [3-(2-hydroxy-4-(1,1-dimethylheptyl)phenyl)-4-(3-hydroxypropyl)cyclohexanol results in increased phosphorylation of MAPK3 protein] (PMID 18950629)
- bisindolylmaleimide I inhibits the reaction [Tetradecanoylphorbol Acetate results in increased activity of MPO protein] (PMID 8273558)
- bisindolylmaleimide I inhibits the reaction [Cadmium Chloride results in increased expression of MT1 mRNA] (PMID 11551972, 15142038)
- bisindolylmaleimide I inhibits the reaction [zinc chloride results in increased expression of MT1 mRNA] (PMID 11551972)
- bisindolylmaleimide I inhibits the reaction [Zinc Sulfate results in increased expression of MT1 mRNA] (PMID 15142038)
- bisindolylmaleimide I inhibits the reaction [NGF results in increased susceptibility to Capsaicin] (PMID 12815188)
- bisindolylmaleimide I inhibits the reaction [Tetradecanoylphorbol Acetate results in decreased expression of NR0B1 protein] (PMID 18787026)
- bisindolylmaleimide I inhibits the reaction [Tetradecanoylphorbol Acetate results in increased expression of NR4A1 protein] (PMID 19282384)
- bisindolylmaleimide I inhibits the reaction [Cyclosporine results in increased cleavage of PARP1 protein] (PMID 22155090)
- bisindolylmaleimide I inhibits the reaction [Tetradecanoylphorbol Acetate results in increased activity of PRKCA protein] (PMID 20172950)
- bisindolylmaleimide I inhibits the reaction [Tetradecanoylphorbol Acetate promotes the reaction [PRKCE protein binds to STAT3 protein]] (PMID 24496235)
- bisindolylmaleimide I inhibits the reaction [cypermethrin results in increased phosphorylation of RAF1 protein] (PMID 29149324)
- bisindolylmaleimide I inhibits the reaction [Tetradecanoylphorbol Acetate results in increased activity of RAF1 protein] (PMID 14623285)
- bisindolylmaleimide I inhibits the reaction [Cyclosporine results in increased phosphorylation of and results in increased activity of SMAD2 protein] (PMID 22155090)
- bisindolylmaleimide I inhibits the reaction [Tetradecanoylphorbol Acetate promotes the reaction [Bucladesine results in increased expression of STAR mRNA]] (PMID 19282384)
- bisindolylmaleimide I inhibits the reaction [Tetradecanoylphorbol Acetate promotes the reaction [Bucladesine results in increased expression of STAR protein]] (PMID 19282384)
- bisindolylmaleimide I inhibits the reaction [Tetradecanoylphorbol Acetate results in increased expression of STAR mRNA] (PMID 19282384)
- bisindolylmaleimide I inhibits the reaction [Tetradecanoylphorbol Acetate results in increased expression of STAR protein] (PMID 18787026, 19282384)
- bisindolylmaleimide I inhibits the reaction [Tetradecanoylphorbol Acetate results in increased phosphorylation of and affects the localization of STAT3 protein] (PMID 24496235)
- bisindolylmaleimide I inhibits the reaction [Phenylephrine results in increased expression of TNFSF11 mRNA] (PMID 17306214)
- bisindolylmaleimide I inhibits the reaction [1,25-dihydroxyvitamin D results in increased activity of VDR protein] (PMID 18829283)

Effects on cell and tissue processes:
- bisindolylmaleimide I results in decreased melanin biosynthetic process, in Skin, Cell Line, Tumor (PMID 27586645)
- dihydromyricetin promotes the reaction [bisindolylmaleimide I results in decreased melanin biosynthetic process], in Skin, Cell Line, Tumor (PMID 27586645)
